EC 1.1.1.103: L-threonine 3-dehydrogenase (BRENDA) (part 3 of 3)
Reaction: L-threonine + NAD+ = L-2-amino-3-oxobutanoate + NADH + H+

Desjardins, M.; Mak, W.S.; OBrien, T.E.; Carlin, D.A.; Tantillo, D.J.; Siegel, J.B. Systematic functional analysis of active-site residues in l-threonine dehydrogenase from Thermoplasma volcanium (2017), ACS Omega, 2, 3308-3314 .
Organisms: Thermoplasma volcanium, Thermoplasma volcanium ATCC 51530
Protein: TVG0440460 (Q97BK3) [Thermoplasma volcanium, Thermoplasma volcanium ATCC 51530]
Natural substrates and products: L-threonine + NAD+ -> L-2-amino-3-oxobutanoate + NADH + H+ [Thermoplasma volcanium, Thermoplasma volcanium ATCC 51530]
Substrates and products: (R)-(-)-1-amino-2-propanol + NAD+ -> ? (activity with mutant enzyme G114A. No activity with wild-type enzyme) [Thermoplasma volcanium, Thermoplasma volcanium ATCC 51530]; L-serine + NAD+ -> L-2-amino-3-oxopropionate + NADH + H+ [Thermoplasma volcanium, Thermoplasma volcanium ATCC 51530]; L-threoninol + NAD+ -> ? [Thermoplasma volcanium, Thermoplasma volcanium ATCC 51530]
KM: 0.00057 mM for L-threonine (25°C, pH 10, mutant enzyme G114A) [Thermoplasma volcanium]; 0.0026 mM for L-threonine (25°C, pH 10, wild-type enzyme) [Thermoplasma volcanium]; 0.0088 mM for L-threonine (25°C, pH 10, mutant enzyme I113A) [Thermoplasma volcanium]; 0.011 mM for L-threonine (25°C, pH 10, mutant enzyme T178A) [Thermoplasma volcanium]; 0.043 mM for L-threonine (25°C, pH 10, mutant enzyme D180A) [Thermoplasma volcanium]; 0.061 mM for L-serine (25°C, pH 10, wild-type enzyme) [Thermoplasma volcanium]; 0.18 mM for L-serine (25°C, pH 10, mutant enzyme G114A) [Thermoplasma volcanium]; 0.36 mM for (R)-(-)-1-amino-2-propanol (25°C, pH 10, mutant enzyme G114A) [Thermoplasma volcanium]; 1.6 mM for L-serine (25°C, pH 10, mutant enzyme T178A) [Thermoplasma volcanium]; 1.8 mM for L-serine (25°C, pH 10, mutant enzyme I113A) [Thermoplasma volcanium]
kcat: 0.0085 s-1 for (R)-(-)-1-amino-2-propanol (25°C, pH 10, mutant enzyme G114A) [Thermoplasma volcanium]; 0.01 s-1 for L-serine (25°C, pH 10, wild-type enzyme) [Thermoplasma volcanium]; 0.013 s-1 for L-serine (25°C, pH 10, mutant enzyme G114A) [Thermoplasma volcanium]; 0.014 s-1 for L-serine (25°C, pH 10, mutant enzyme T178A) [Thermoplasma volcanium]; 0.026 s-1 for L-serine (25°C, pH 10, mutant enzyme I113A) [Thermoplasma volcanium]; 0.37 s-1 for L-threonine (25°C, pH 10, mutant enzyme D180A) [Thermoplasma volcanium]; 0.73 s-1 for L-threonine (25°C, pH 10, mutant enzyme I113A) [Thermoplasma volcanium]; 1.6 s-1 for L-threonine (25°C, pH 10, mutant enzyme G114A) [Thermoplasma volcanium]; 1.7 s-1 for L-threonine (25°C, pH 10, wild-type enzyme) [Thermoplasma volcanium]
kcat/KM: 0.00000087 mM-1 s-1 for L-threoninol (25°C, pH 10, wild-type enzyme) [Thermoplasma volcanium]; 0.0000035 mM-1 s-1 for (R)-(-)-1-amino-2-propanol (25°C, pH 10, mutant enzyme G114A) [Thermoplasma volcanium]; 0.0000095 mM-1 s-1 for L-serine (25°C, pH 10, mutant enzyme T178A) [Thermoplasma volcanium]; 0.000023 mM-1 s-1 for L-threoninol (25°C, pH 10, wild-type enzyme) [Thermoplasma volcanium]; 0.000055 mM-1 s-1 for L-serine (25°C, pH 10, mutant enzyme I113A) [Thermoplasma volcanium]; 0.00017 mM-1 s-1 for L-serine (25°C, pH 10, wild-type enzyme) [Thermoplasma volcanium]; 0.00035 mM-1 s-1 for L-threonine (25°C, pH 10, mutant enzyme T178A) [Thermoplasma volcanium]; 0.00035 mM-1 s-1 for L-threonine (25°C, pH 10, mutant enzyme W273A) [Thermoplasma volcanium]; 0.00054 mM-1 s-1 for L-serine (25°C, pH 10, mutant enzyme G114A) [Thermoplasma volcanium]; 0.0016 mM-1 s-1 for L-threonine (25°C, pH 10, mutant enzyme T179A) [Thermoplasma volcanium]; 0.0029 mM-1 s-1 for L-threonine (25°C, pH 10, mutant enzyme S74A) [Thermoplasma volcanium]; 0.011 mM-1 s-1 for L-threonine (25°C, pH 10, mutant enzyme D180A) [Thermoplasma volcanium]; 0.11 mM-1 s-1 for L-threonine (25°C, pH 10, mutant enzyme I113A) [Thermoplasma volcanium]; 0.66 mM-1 s-1 for L-threonine (25°C, pH 10, wild-type enzyme) [Thermoplasma volcanium]; 2.7 mM-1 s-1 for L-threonine (25°C, pH 10, mutant enzyme G114A) [Thermoplasma volcanium]
Variants: D180A (228fold decrease in the catalytic efficiency) [Thermoplasma volcanium]; G114A (mutation cause a 4fold increase in catalytic efficiency) [Thermoplasma volcanium]; I113A (6fold decrease in the catalytic efficiency) [Thermoplasma volcanium]; S74A (1886fold decrease in the catalytic efficiency) [Thermoplasma volcanium]; T178A (18fold decrease in the catalytic efficiency) [Thermoplasma volcanium]; T179A (60fold decrease in the catalytic efficiency) [Thermoplasma volcanium]; W273a (413fold decrease in the catalytic efficiency) [Thermoplasma volcanium]

Adjogatse, E.; Erskine, P.; Wells, S.A.; Kelly, J.M.; Wilden, J.D.; Chan, A.W.E.; Selwood, D.; Coker, A.; Wood, S.; Cooper, J.B. Structure and function of L-threonine-3-dehydrogenase from the parasitic protozoan Trypanosoma brucei revealed by X-ray crystallography and geometric simulations (2018), Acta Crystallogr. Sect. D, 74, 861-876 .
Organisms: Trypanosoma brucei
Protein: Q7YW97
Function: metabolism (key enzyme in the metabolism of L-threonine)
Subunits: dimer
Crystal structure: hanging-drop method
Cloning: expression in Escherichia coli
Names used: TDH

Fujimoto, H.; Fujita, N.; Takada, R. Effects of a rice diet and phytase addition on growth performance, tissue weights, phosphorus and nitrogen retention, and on liver threonine dehydrogenase, malic enzyme and fatty acid synthase activities in broiler chicks (2018), Anim. Sci. J., 89, 770-776 .
Organisms: Gallus gallus, Gallus gallus ROSS 308
Function: metabolism (rate-limiting enzyme of threonine degradation) [Gallus gallus]
Source tissue: liver (activity in the corn-based diet group is significantly higher than that in the rice-based diet group) [Gallus gallus]
Names used: TDH [Gallus gallus]

Zhang, L.; Cao, Y.; Tong, J.; Xu, Y. An alkylpyrazine synthesis mechanism involving L-threonine-3-dehydrogenase describes the production of 2,5-dimethylpyrazine and 2,3,5-trimethylpyrazine by Bacillus subtilis (2019), Appl. Environ. Microbiol., 85, e01807-19 .
Organisms: Bacillus subtilis, Bacillus subtilis 168
Protein: tdh (O31776) [Bacillus subtilis, Bacillus subtilis 168]
Natural substrates and products: L-threonine + NAD+ -> L-2-amino-3-oxobutanoate + NADH + H+ [Bacillus subtilis, Bacillus subtilis 168]
Substrates and products: L-threonine + NAD+ -> L-2-amino-3-oxobutanoate + NADH + H+ (the product L-2-amino-3-oxobutanoate is unstable. It spontaneously converts to 2,5-dimethylpyrazine in a pH-dependent reaction, via 3,6-dihydro-2,5-dimethylpyrazine. The reaction from aminoacetone to 2,5-dimethylpyrazine is a pH-dependent nonenzymatic reaction. Inactivation of 2-amino-3-ketobutyrate coenzyme A ligase in Bacilus subtilis improves 2,5-dimethylpyrazine production) [Bacillus subtilis, Bacillus subtilis 168]
Cloning: expression in Escherichia coli [Bacillus subtilis]
Names used: TDH [Bacillus subtilis]

Motoyama, T.; Nakano, S.; Yamamoto, Y.; Tokiwa, H.; Asano, Y.; Ito, S. Product release mechanism associated with structural changes in monomeric L-threonine 3-dehydrogenase (2017), Biochemistry, 56, 5758-5770 .
Organisms: uncultured archaeon
Protein: D6PBM7 (MedDCM-OCT-S05-C57)
Natural substrates and products: L-threonine + NAD+ -> L-2-amino-3-oxobutanoate + NADH + H+
Cofactors: NAD+
KM: 0.014 mM for NAD+ (30°C, pH not specified in the publication, mutant enzyme S74A); 0.0155 mM for NAD+ (30°C, pH not specified in the publication, mutant enzyme D179N); 0.0196 mM for NAD+ (30°C, pH not specified in the publication, mutant enzyme S111A); 0.0243 mM for NAD+ (30°C, pH not specified in the publication, mutant enzyme D179A); 0.0257 mM for NAD+ (30°C, pH not specified in the publication, mutant enzyme T177A); 0.0507 mM for NAD+ (30°C, pH not specified in the publication, wild-type enzyme); 0.428 mM for NAD+ (30°C, pH not specified in the publication, mutant enzyme Y136F); 23.7 mM for L-threonine (30°C, pH not specified in the publication, mutant enzyme T177A); 25.3 mM for L-threonine (30°C, pH not specified in the publication, wild-type enzyme); 40.6 mM for L-threonine (30°C, pH not specified in the publication, mutant enzyme Y136F); 246 mM for L-threonine (30°C, pH not specified in the publication, mutant enzyme S111A)
kcat: 0.07 s-1 for L-threonine (30°C, pH not specified in the publication, mutant enzyme T177A); 0.52 s-1 for L-threonine (30°C, pH not specified in the publication, mutant enzyme S111A); 0.6 s-1 for L-threonine (30°C, pH not specified in the publication, mutant enzyme Y136F); 48.8 s-1 for L-threonine (30°C, pH not specified in the publication, wild-type enzyme)
kcat/KM: 0.002 mM-1 s-1 for L-threonine (30°C, pH not specified in the publication, mutant enzyme S111A); 0.003 mM-1 s-1 for L-threonine (30°C, pH not specified in the publication, mutant enzyme T177A); 0.006 mM-1 s-1 for L-threonine (30°C, pH not specified in the publication, mutant enzyme S74A); 0.01 mM-1 s-1 for L-threonine (30°C, pH not specified in the publication, mutant enzyme D179N); 0.015 mM-1 s-1 for L-threonine (30°C, pH not specified in the publication, mutant enzyme Y136F); 0.053 mM-1 s-1 for L-threonine (30°C, pH not specified in the publication, mutant enzyme D179A); 1.9 mM-1 s-1 for L-threonine (30°C, pH not specified in the publication, wild-type enzyme)
Variants: D179A (mutation affects switching between the open and closed form of the enzyme. Catalytic efficiency (kcat/Km) of the mutant enzyme for L-Thr is 36fold lower than wild-type value); D179N (mutation affects switching between the open and closed form of the enzyme. Catalytic efficiency (kcat/Km) of the mutant enzyme for L-Thr is 190fold lower than wild-type value); S111A (mutation affects dehydrogenation of L-Thr directly. Catalytic efficiency (kcat/Km) of the mutant enzyme for L-Thr is 950fold lower than wild-type value); S74A (mutation affects switching between the open and closed form of the enzyme. Catalytic efficiency (kcat/Km) of the mutant enzyme for L-Thr is 317fold lower than wild-type value); T177A (mutation affects dehydrogenation of L-Thr directly. Catalytic efficiency (kcat/Km) of the mutant enzyme for L-Thr is 633fold lower than wild-type value); Y136F (mutation affects dehydrogenation of L-Thr directly. Catalytic efficiency (kcat/Km) of the mutant enzyme for L-Thr is 127fold lower than wild-type value)
Subunits: monomer
Crystal structure: sitting-drop vapor diffusion method at 4°C, crystal structures of the enzyme in apo, binary, and two ternary complexes (L-Ser- and L-Thr soaked forms) are determined at resolutions of 1.25-1.9 A
Cloning: expression in Escherichia coli strain BL21(DE3)
Names used: TDH

Kubota, K.; Iqbal, K.; Soares, M.J. SATB1 promotion of trophoblast stem cell renewal through regulation of threonine dehydrogenase (2021), Biochim. Biophys. Acta Gen. Subj., 1865, 129757 .
Organisms: Rattus norvegicus
Protein: Tdh (D3ZN15)
Expression: down-regulated (L-threonine 3-dehydrogenase (TDH) expression is responsive to special AT-rich binding protein 1 (SATB1) dysregulation. Tdh expression is high in the trophoblast stem cell stem state and decreases as trophoblast stem cells differentiate); up-regulated (L-threonine 3-dehydrogenase (TDH) expression is responsive to special AT-rich binding protein 1 (SATB1) dysregulation. Tdh expression is high in the trophoblast stem cell stem state and decreases as trophoblast stem cells differentiate)
Source tissue: Rcho-1 cell
Names used: TDH